Pathway: Neuroactive ligand signaling - Homo sapiens (human)
KEGG pathway hsa04082
Organism: Homo sapiens (human) (Eukaryotes > Animals > Mammals > Primates)
Class: Environmental Information Processing > Signaling molecules and interaction

Neuroactive ligand signaling is a process where receptors and ligands on the cell membrane initiate intracellular signaling pathways. It plays a crucial role in the development of various brain disorders.

## Interactions and regulation
  L-Glutamate is linked to GRM1/GRM5, GRM2 group (GRM2, GRM3, GRM4, GRM6, GRM7, GRM8), GRIN3A group (GRIN3A, GRIN3B, GRIN1, GRIN2A, GRIN2B, GRIN2C, GRIN2D), GRIA1 group (GRIA1, GRIA2, GRIA3, GRIA4), GRIK1 group (GRIK1, GRIK2, GRIK3, GRIK4, GRIK5) and SLC1A1 group (SLC1A1, SLC1A2, SLC1A3, SLC1A6, SLC1A7) (relation type not given).
  GRM1/GRM5 activates GNAQ and GNAS.
  GNAQ activates PLCB1 group (PLCB1, PLCB2, PLCB3, PLCB4).
  PLCB1 group is linked to PRKCA/PRKCB/PRKCG via Diacylglycerol.
  GNAS activates ADCY1 group (ADCY1, ADCY2, ADCY3, ADCY5, ADCY6, ADCY7, ADCY8, ADCY9, ADCY4).
  ADCY1 group is linked to PRKACA/PRKACB/PRKACG via 3',5'-Cyclic AMP.
  GRM2 group activates GNB5 group (GNB5, GNAI1, GNAI2, GNAI3, GNAO1, GNB1, GNB2, GNB3, GNG3, GNG4, GNG5, GNG7, GNG10, GNG11, GNGT1, GNGT2, GNG13, GNG2, GNG12, GNB4, GNG8).
  GNB5 group inhibits ADCY2 group (ADCY1, ADCY2, ADCY3, ADCY5, ADCY6, ADCY7, ADCY8, ADCY9, ADCY4, GABRR3, GABRR1, GABRR2).
  Calcium cation/Sodium cation is linked to GRIN3A group (relation type not given).
  Sodium cation is linked to GRIA1 group (relation type not given).
  L-Adrenaline/L-Noradrenaline is linked to ADRA1D/ADRA1B/ADRA1A, ADRB1/ADRB2, ADRA2A/ADRA2B/ADRA2C and SLC6A2 (relation type not given).
  ADRA1D/ADRA1B/ADRA1A activates GNA11/GNAQ.
  GNA11/GNAQ activates PLCB1 group.
  ADRA2A/ADRA2B/ADRA2C activates GNB5 group.
  GNB5 group inhibits ADCY1 group.
  ADRB1/ADRB2 activates GNAS.
  L-Adrenaline/L-Noradrenaline is linked to SLC18A1/SLC18A2 (relation type not given).
  Sodium cation/Calcium cation is linked to GRIK1 group (relation type not given).
  L-Glutamate is linked to SLC17A8/SLC17A7/SLC17A6 (relation type not given).
  Histamine is linked to HRH1, HRH2 and HRH3 (relation type not given).
  HRH3 activates GNB5 group.
  HRH2 activates GNAS.
  HRH1 activates GNA11/GNAQ.
  Histamine is linked to SLC18A1/SLC18A2 (relation type not given).
  4-Aminobutanoate is linked to GABBR1/GABBR2, GABRR3 group (GABRR3, GABRA1, GABRA2, GABRA3, GABRA4, GABRA5, GABRA6, GABRB1, GABRB2, GABRB3, GABRD, GABRE, GABRG1, GABRG2, GABRG3, GABRP, GABRR1, GABRR2, GABRQ) and SLC6A1 group (SLC6A1, SLC6A11, SLC6A12, SLC6A13) (relation type not given).
  GABBR1/GABBR2 activates GNB5 group.
  Glycine is linked to GLRA1/GLRB/GLRA3 and SLC6A9/SLC6A5 (relation type not given).
  Cl- is linked to GLRA1/GLRB/GLRA3 (relation type not given).
  4-Aminobutanoate is linked to SLC32A1 (relation type not given).
  ATP/ADP/UTP is linked to P2RY1 group (P2RY1, P2RY2, P2RY4, P2RY6, P2RY11) (relation type not given).
  P2RY1 group activates GNA11/GNAQ.
  ATP is linked to P2RY11 (relation type not given).
  P2RY11 activates GNAS.
  Acetylcholine is linked to CHRM1/CHRM3/CHRM5, CHRM2/CHRM4 and CHRNA3 group (CHRNA3, CHRNA4, CHRNA7, CHRNB2, CHRNB4, CHRNA6, CHRFAM7A) (relation type not given).
  CHRM2/CHRM4 activates GNB5 group.
  CHRM1/CHRM3/CHRM5 activates GNA11/GNAQ.
  Glycine is linked to SLC32A1 (relation type not given).
  ADP/UDP-glucose is linked to P2RY13/P2RY12/P2RY14 (relation type not given).
  P2RY13/P2RY12/P2RY14 activates GNB5 group.
  ATP is linked to P2RX2 group (P2RX2, P2RX1, P2RX3, P2RX4, P2RX5, P2RX6) (relation type not given).
  ATP is linked to ADORA1/ADORA3 (relation type not given).
  ADORA1/ADORA3 activates GNAS.
  Adenosine is linked to ADORA2A/ADORA2B (relation type not given).
  ADORA2A/ADORA2B activates GNB5 group.
  Sodium cation/Calcium cation is linked to P2RX2 group (relation type not given).
  ACHE is linked to CHAT via Choline.
  CHAT is linked to SLC18A3 via Acetylcholine.
  Sodium cation/Calcium cation is linked to CHRNA3 group (relation type not given).
  POMC activates MC3R/MC4R.
  MC3R/MC4R activates GNAS.
  ATP is linked to SLC17A9 (relation type not given).
  Dopamine is linked to DRD1, DRD5, DRD2/DRD3/DRD4 and SLC6A3 (relation type not given).
  DRD1 activates GNAQ.
  DRD2/DRD3/DRD4 activates GNB5 group.
  GNB5 group inhibits ADCY5.
  DRD5 activates GNAL/GNAS.
  GNAL/GNAS activates ADCY5.
  ADCY5 is linked to PRKACA/PRKACB/PRKACG via 3',5'-Cyclic AMP.
  Dopamine is linked to SLC18A1/SLC18A2 (relation type not given).
  AGRP inhibits MC3R/MC4R.
  POMC activates OGFR group (OGFR, OPRD1, OPRK1, OPRL1, OPRM1, OGFRL1).
  OGFR group activates GNB5 group.
  PDYN activates OGFR group.
  PENK activates OGFR group.
  PNOC activates OGFR group.
  TAC4/TAC1 activates TACR1.
  TACR1 activates GNA11/GNAQ.
  Serotonin is linked to HTR2A/HTR2B/HTR2C, HTR4/HTR6/HTR7, HTR1A group (HTR1A, HTR1B, HTR1D, HTR1E, HTR1F, HTR5A), HTR3C group (HTR3C, HTR3D, HTR3E, HTR3A, HTR3B) and SLC6A4 (relation type not given).
  HTR1A group activates GNB5 group.
  HTR4/HTR6/HTR7 activates GNAS.
  HTR2A/HTR2B/HTR2C activates GNA11/GNAQ.
  TAC1 activates TACR2.
  TACR2 activates GNA11/GNAQ.
  TAC3 activates TACR3.
  TACR3 activates GNA11/GNAQ.
  Sodium cation is linked to HTR3C group (relation type not given).
  Serotonin is linked to SLC18A1/SLC18A2 (relation type not given).

## Genes
  GNB5 (10681): G protein subunit beta 5 [K04539]
  ADCY1 (107): adenylate cyclase 1 [K08041; EC 4.6.1.1]
  ADCY2 (108): adenylate cyclase 2 [K08042; EC 4.6.1.1]
  ADCY3 (109): adenylate cyclase 3 [K08043; EC 4.6.1.1]
  CHAT (1103): choline O-acetyltransferase [K00623; EC 2.3.1.6]
  OGFR (11054): opioid growth factor receptor [K27951]
  ADCY5 (111): adenylate cyclase 5 [K08045; EC 4.6.1.1]
  ADCY6 (112): adenylate cyclase 6 [K08046; EC 4.6.1.1]
  HRH3 (11255): histamine receptor H3 [K04151]
  CHRM1 (1128): cholinergic receptor muscarinic 1 [K04129]
  CHRM2 (1129): cholinergic receptor muscarinic 2 [K04130]
  ADCY7 (113): adenylate cyclase 7 [K08047; EC 4.6.1.1]
  CHRM3 (1131): cholinergic receptor muscarinic 3 [K04131]
  CHRM4 (1132): cholinergic receptor muscarinic 4 [K04132]
  CHRM5 (1133): cholinergic receptor muscarinic 5 [K04133]
  CHRNA3 (1136): cholinergic receptor nicotinic alpha 3 subunit [K04805]
  CHRNA4 (1137): cholinergic receptor nicotinic alpha 4 subunit [K04806]
  CHRNA7 (1139): cholinergic receptor nicotinic alpha 7 subunit [K04809]
  ADCY8 (114): adenylate cyclase 8 [K08048; EC 4.6.1.1]
  CHRNB2 (1141): cholinergic receptor nicotinic beta 2 subunit [K04813]
  CHRNB4 (1143): cholinergic receptor nicotinic beta 4 subunit [K04815]
  ADCY9 (115): adenylate cyclase 9 [K08049; EC 4.6.1.1]
  GRIN3A (116443): glutamate ionotropic receptor NMDA type subunit 3A [K05213]
  GRIN3B (116444): glutamate ionotropic receptor NMDA type subunit 3B [K05214]
  ADORA1 (134): adenosine A1 receptor [K04265]
  ADORA2A (135): adenosine A2a receptor [K04266]
  ADORA2B (136): adenosine A2b receptor [K04267]
  ADORA3 (140): adenosine A3 receptor [K04268]
  SLC32A1 (140679): solute carrier family 32 member 1 [K15015]
  ADRA1D (146): adrenoceptor alpha 1D [K04137]
  ADRA1B (147): adrenoceptor alpha 1B [K04136]
  ADRA1A (148): adrenoceptor alpha 1A [K04135]
  ADRA2A (150): adrenoceptor alpha 2A [K04138]
  ADRA2B (151): adrenoceptor alpha 2B [K04139]
  ADRA2C (152): adrenoceptor alpha 2C [K04140]
  ADRB1 (153): adrenoceptor beta 1 [K04141]
  ADRB2 (154): adrenoceptor beta 2 [K04142]
  HTR3C (170572): 5-hydroxytryptamine receptor 3C [K04819]
  AGRP (181): agouti related neuropeptide [K05231]
  DRD1 (1812): dopamine receptor D1 [K04144]
  DRD2 (1813): dopamine receptor D2 [K04145]
  DRD3 (1814): dopamine receptor D3 [K04146]
  DRD4 (1815): dopamine receptor D4 [K04147]
  DRD5 (1816): dopamine receptor D5 [K05840]
  ADCY4 (196883): adenylate cyclase 4 [K08044; EC 4.6.1.1]
  HTR3D (200909): 5-hydroxytryptamine receptor 3D [K04819]
  GABRR3 (200959): gamma-aminobutyric acid type A receptor subunit rho3 [K05190]
  P2RX2 (22953): purinergic receptor P2X 2 [K05216]
  PLCB1 (23236): phospholipase C beta 1 [K05858; EC 3.1.4.11]
  SLC17A8 (246213): solute carrier family 17 member 8 [K12302]
  GABBR1 (2550): gamma-aminobutyric acid type B receptor subunit 1 [K04615]
  TAC4 (255061): tachykinin precursor 4 [K05241]
  GABRA1 (2554): gamma-aminobutyric acid type A receptor subunit alpha1 [K05175]
  GABRA2 (2555): gamma-aminobutyric acid type A receptor subunit alpha2 [K05175]
  GABRA3 (2556): gamma-aminobutyric acid type A receptor subunit alpha3 [K05175]
  GABRA4 (2557): gamma-aminobutyric acid type A receptor subunit alpha4 [K05175]
  GABRA5 (2558): gamma-aminobutyric acid type A receptor subunit alpha5 [K05175]
  GABRA6 (2559): gamma-aminobutyric acid type A receptor subunit alpha6 [K05175]
  GABRB1 (2560): gamma-aminobutyric acid type A receptor subunit beta1 [K05181]
  GABRB2 (2561): gamma-aminobutyric acid type A receptor subunit beta2 [K05181]
  GABRB3 (2562): gamma-aminobutyric acid type A receptor subunit beta3 [K05181]
  GABRD (2563): gamma-aminobutyric acid type A receptor subunit delta [K05184]
  GABRE (2564): gamma-aminobutyric acid type A receptor subunit epsilon [K05185]
  GABRG1 (2565): gamma-aminobutyric acid type A receptor subunit gamma1 [K05186]
  GABRG2 (2566): gamma-aminobutyric acid type A receptor subunit gamma2 [K05186]
  GABRG3 (2567): gamma-aminobutyric acid type A receptor subunit gamma3 [K05186]
  GABRP (2568): gamma-aminobutyric acid type A receptor subunit pi [K05189]
  GABRR1 (2569): gamma-aminobutyric acid type A receptor subunit rho1 [K05190]
  GABRR2 (2570): gamma-aminobutyric acid type A receptor subunit rho2 [K05190]
  GLRA1 (2741): glycine receptor alpha 1 [K05193]
  GLRB (2743): glycine receptor beta [K05196]
  GNA11 (2767): G protein subunit alpha 11 [K04635]
  GNAI1 (2770): G protein subunit alpha i1 [K04630]
  GNAI2 (2771): G protein subunit alpha i2 [K04630]
  GNAI3 (2773): G protein subunit alpha i3 [K04630]
  GNAL (2774): G protein subunit alpha L [K04633]
  GNAO1 (2775): G protein subunit alpha o1 [K04534]
  GNAQ (2776): G protein subunit alpha q [K04634]
  GNAS (2778): GNAS complex locus [K04632]
  GNB1 (2782): G protein subunit beta 1 [K04536]
  GNB2 (2783): G protein subunit beta 2 [K04537]
  GNB3 (2784): G protein subunit beta 3 [K07825]
  GNG3 (2785): G protein subunit gamma 3 [K04540]
  GNG4 (2786): G protein subunit gamma 4 [K04541]
  GNG5 (2787): G protein subunit gamma 5 [K04542]
  GNG7 (2788): G protein subunit gamma 7 [K04543]
  GNG10 (2790): G protein subunit gamma 10 [K04545]
  GNG11 (2791): G protein subunit gamma 11 [K04546]
  GNGT1 (2792): G protein subunit gamma transducin 1 [K04548]
  GNGT2 (2793): G protein subunit gamma transducin 2 [K04549]
  HTR3E (285242): 5-hydroxytryptamine receptor 3E [K04819]
  GRIA1 (2890): glutamate ionotropic receptor AMPA type subunit 1 [K05197]
  GRIA2 (2891): glutamate ionotropic receptor AMPA type subunit 2 [K05198]
  GRIA3 (2892): glutamate ionotropic receptor AMPA type subunit 3 [K05199]
  GRIA4 (2893): glutamate ionotropic receptor AMPA type subunit 4 [K05200]
  GRIK1 (2897): glutamate ionotropic receptor kainate type subunit 1 [K05201]
  GRIK2 (2898): glutamate ionotropic receptor kainate type subunit 2 [K05202]
  GRIK3 (2899): glutamate ionotropic receptor kainate type subunit 3 [K05203]
  GRIK4 (2900): glutamate ionotropic receptor kainate type subunit 4 [K05204]
  GRIK5 (2901): glutamate ionotropic receptor kainate type subunit 5 [K05205]
  GRIN1 (2902): glutamate ionotropic receptor NMDA type subunit 1 [K05208]
  GRIN2A (2903): glutamate ionotropic receptor NMDA type subunit 2A [K05209]
  GRIN2B (2904): glutamate ionotropic receptor NMDA type subunit 2B [K05210]
  GRIN2C (2905): glutamate ionotropic receptor NMDA type subunit 2C [K05211]
  GRIN2D (2906): glutamate ionotropic receptor NMDA type subunit 2D [K05212]
  GRM1 (2911): glutamate metabotropic receptor 1 [K04603]
  GRM2 (2912): glutamate metabotropic receptor 2 [K04605]
  GRM3 (2913): glutamate metabotropic receptor 3 [K04605, K04606]
  GRM4 (2914): glutamate metabotropic receptor 4 [K04607]
  GRM5 (2915): glutamate metabotropic receptor 5 [K04604]
  GRM6 (2916): glutamate metabotropic receptor 6 [K04608]
  GRM7 (2917): glutamate metabotropic receptor 7 [K04608, K04609]
  GRM8 (2918): glutamate metabotropic receptor 8 [K04608, K04610]
  HRH1 (3269): histamine receptor H1 [K04149]
  HRH2 (3274): histamine receptor H2 [K04150]
  HTR1A (3350): 5-hydroxytryptamine receptor 1A [K04153]
  HTR1B (3351): 5-hydroxytryptamine receptor 1B [K04153]
  HTR1D (3352): 5-hydroxytryptamine receptor 1D [K04153]
  HTR1E (3354): 5-hydroxytryptamine receptor 1E [K04153]
  HTR1F (3355): 5-hydroxytryptamine receptor 1F [K04153]
  HTR2A (3356): 5-hydroxytryptamine receptor 2A [K04157]
  HTR2B (3357): 5-hydroxytryptamine receptor 2B [K04157]
  HTR2C (3358): 5-hydroxytryptamine receptor 2C [K04157]
  HTR3A (3359): 5-hydroxytryptamine receptor 3A [K04819]
  HTR4 (3360): 5-hydroxytryptamine receptor 4 [K04160]
  HTR5A (3361): 5-hydroxytryptamine receptor 5A [K04161]
  HTR6 (3362): 5-hydroxytryptamine receptor 6 [K04162]
  HTR7 (3363): 5-hydroxytryptamine receptor 7 [K04163]
  MC3R (4159): melanocortin 3 receptor [K04201]
  MC4R (4160): melanocortin 4 receptor [K04202]
  ACHE (43): acetylcholinesterase (Yt blood group) [K01049; EC 3.1.1.7]
  OPRD1 (4985): opioid receptor delta 1 [K04213]
  OPRK1 (4986): opioid receptor kappa 1 [K04214]
  OPRL1 (4987): opioid related nociceptin receptor 1 [K04216]
  OPRM1 (4988): opioid receptor mu 1 [K04215]
  P2RX1 (5023): purinergic receptor P2X 1 [K05215]
  P2RX3 (5024): purinergic receptor P2X 3 [K05217]
  P2RX4 (5025): purinergic receptor P2X 4 [K05218]
  P2RX5 (5026): purinergic receptor P2X 5 [K05219]
  P2RY1 (5028): purinergic receptor P2Y1 [K04270]
  P2RY2 (5029): purinergic receptor P2Y2 [K04269]
  P2RY4 (5030): pyrimidinergic receptor P2Y4 [K04271]
  P2RY6 (5031): pyrimidinergic receptor P2Y6 [K04272]
  P2RY11 (5032): purinergic receptor P2Y11 [K08387]
  PDYN (5173): prodynorphin [K15840]
  GNG13 (51764): G protein subunit gamma 13 [K04547]
  PENK (5179): proenkephalin [K18832]
  PLCB2 (5330): phospholipase C beta 2 [K05858; EC 3.1.4.11]
  PLCB3 (5331): phospholipase C beta 3 [K05858; EC 3.1.4.11]
  PLCB4 (5332): phospholipase C beta 4 [K05858; EC 3.1.4.11]
  PNOC (5368): prepronociceptin [K25696]
  P2RY13 (53829): purinergic receptor P2Y13 [K08388]
  GNG2 (54331): G protein subunit gamma 2 [K07826]
  POMC (5443): proopiomelanocortin [K05228]
  PRKACA (5566): protein kinase cAMP-activated catalytic subunit alpha [K04345; EC 2.7.11.11]
  PRKACB (5567): protein kinase cAMP-activated catalytic subunit beta [K04345; EC 2.7.11.11]
  PRKACG (5568): protein kinase cAMP-activated catalytic subunit gamma [K04345; EC 2.7.11.11]
  PRKCA (5578): protein kinase C alpha [K02677; EC 2.7.11.13]
  PRKCB (5579): protein kinase C beta [K02677, K19662; EC 2.7.11.13, 2.7.11.13]
  PRKCG (5582): protein kinase C gamma [K02677, K19663; EC 2.7.11.13, 2.7.11.13]
  GABRQ (55879): gamma-aminobutyric acid type A receptor subunit theta [K05192]
  GNG12 (55970): G protein subunit gamma 12 [K04347]
  SLC17A7 (57030): solute carrier family 17 member 7 [K12302]
  SLC17A6 (57084): solute carrier family 17 member 6 [K12302]
  GNB4 (59345): G protein subunit beta 4 [K04538]
  SLC5A7 (60482): solute carrier family 5 member 7 [K14387]
  SLC17A9 (63910): solute carrier family 17 member 9 [K12303]
  P2RY12 (64805): purinergic receptor P2Y12 [K04298]
  SLC1A1 (6505): solute carrier family 1 member 1 [K05612]
  SLC1A2 (6506): solute carrier family 1 member 2 [K05613]
  SLC1A3 (6507): solute carrier family 1 member 3 [K05614]
  SLC1A6 (6511): solute carrier family 1 member 6 [K05617]
  SLC1A7 (6512): solute carrier family 1 member 7 [K05618]
  SLC6A1 (6529): solute carrier family 6 member 1 [K05034]
  SLC6A2 (6530): solute carrier family 6 member 2 [K05035]
  SLC6A3 (6531): solute carrier family 6 member 3 [K05036]
  SLC6A4 (6532): solute carrier family 6 member 4 [K05037]
  SLC6A9 (6536): solute carrier family 6 member 9 [K05038]
  SLC6A11 (6538): solute carrier family 6 member 11 [K05044]
  SLC6A12 (6539): solute carrier family 6 member 12 [K05045]
  SLC6A13 (6540): solute carrier family 6 member 13 [K05046]
  SLC18A1 (6570): solute carrier family 18 member A1 [K08155]
  SLC18A2 (6571): solute carrier family 18 member A2 [K08155]
  SLC18A3 (6572): solute carrier family 18 member A3 [K14636]
  TAC1 (6863): tachykinin precursor 1 [K05239]
  TACR2 (6865): tachykinin receptor 2 [K04223]
  TAC3 (6866): tachykinin precursor 3 [K05240]
  TACR1 (6869): tachykinin receptor 1 [K04222]
  TACR3 (6870): tachykinin receptor 3 [K04224]
  OGFRL1 (79627): opioid growth factor receptor like 1 [K27951]
  GLRA3 (8001): glycine receptor alpha 3 [K05195]
  CHRNA6 (8973): cholinergic receptor nicotinic alpha 6 subunit [K04808]
  CHRFAM7A (89832): CHRNA7 (exons 5-10) and FAM7A (exons A-E) fusion [K04809]
  P2RX6 (9127): purinergic receptor P2X 6 [K05221]
  SLC6A5 (9152): solute carrier family 6 member 5 [K05038]
  HTR3B (9177): 5-hydroxytryptamine receptor 3B [K04819]
  GNG8 (94235): G protein subunit gamma 8 [K04544]
  GABBR2 (9568): gamma-aminobutyric acid type B receptor subunit 2 [K04615]
  P2RY14 (9934): purinergic receptor P2Y14 [K04299]
